MIRLET7C (microRNA let-7c)
Signalling relations curated in SPIKE. Organism: Homo sapiens.

Member of: let-7 (family)
Downstream: MIRLET7C inhibits (-) TGFBR1. Luciferase activity assay [Tzur 2009, PMID 19841744]
Downstream: MIRLET7C inhibits (-) HMGA2. activity assay [Shell 2007, PMID 17600087] [Peng 2008, PMID 18403645]
Downstream: MIRLET7C inhibits (-) MYC [Koscianska 2007, PMID 17877811]
Downstream: MIRLET7C inhibits (-) TRIM71 [Lin 2007, PMID 17890240]